MNXR206020: reaction in the MetaNetX namespace

Reaction: lovastatin-hydroxyacid form [side 1] + H(+) [side 2] + ADP [side 2] + phosphate [side 2] = lovastatin-hydroxyacid form [side 2] + ATP [side 2] + H2O [side 2]
Mass and charge balanced. Transport between compartments.

The same reaction in each source database:
- VMH LVSTACIDtu: Water [cytosol] + ATP [cytosol] + lovastatin-hydroxyacid form [cytosol] => h [cytosol] + ADP [cytosol] + hydrogenphosphate [cytosol] + lovastatin-hydroxyacid form [extracellular]
